DUSP16 (Homo sapiens): relations recorded in PhosphoSitePlus

DUSP16 has its phosphorylation controlled by MAPK1 [PMID 12794087, 15689616, 25159151, 27251275].